ethylisopropylamiloride
Mus musculus, Comparative Toxicogenomics Database, MeSH C039614

Interactions in context:
- ethylisopropylamiloride inhibits the reaction [[lipopolysaccharide, E coli O55-B5 co-treated with IFNG protein] results in increased secretion of IL12B protein] (PMID 11420121)
- ethylisopropylamiloride inhibits the reaction [Lipopolysaccharides results in increased expression of PTGS2 protein] (PMID 17237260)
